Pathway: methylglyoxal degradation
Organism: Dictyostelium discoideum (Social amoeba)

Class: Secondary metabolite metabolism

Sub-pathway: (R)-lactate from methylglyoxal
Step 2 of 2: Hydroxyacylglutathione hydrolase, gene hagh, UniProt Q54MR1, EC 3.1.2.6
  an S-(2-hydroxyacyl)glutathione + H2O = a 2-hydroxy carboxylate + glutathione + H(+) [RHEA:21864]
  Cofactors: Zn(2+)
